UBE2U (Homo sapiens): relations recorded in Comparative Toxicogenomics Database
Gene-to-gene relations here were derived automatically, often by joining two papers through a shared chemical. They need not mean that one gene acts on the other.

UBE2U is affected by 2,3,7,8-tetrachlorodibenzodioxine [PMID 26159488]; CGP 52608 [PMID 28238834]; benzo[a]pyrene [PMID 27901495]; endosulfan [PMID 26159488]; paracetamol [PMID 26690555]; silicon dioxide [PMID 25895662].
UBE2U is in a complex with RORA.